NrdR regulon
Erwinia amylovora ATCC 49946, RegPrecise 3

Biological process: Ribonucleotide reductases
Effector: Deoxyribonucleotides
Regulator family: NrdR
Regulator locus tag: EAM_0967
Regulog: NrdR - Enterobacteriales
Regulator type: Transcription factor
Regulation mode: repressor
Size: 8 genes in 3 operons
Method: comparative genomics reconstruction; positions are relative to the first gene's start codon

Regulated operons:
Operon nrdA-nrdB-yfaE
  Sites: ACCCCCTATATGTTGT at -96 (score 3.2); CCCCTATATGTTGTGT at -94 (score 5.4)
  nrdA (EAM_2266): Ribonucleotide reductase of class Ia (aerobic), alpha subunit (EC 1.17.4.1)
  nrdB (EAM_2267): Ribonucleotide reductase of class Ia (aerobic), beta subunit (EC 1.17.4.1)
  yfaE (EAM_2268): ferredoxin
Operon nrdH-nrdI-nrdE-nrdF
  Sites: ACGCTATATCTAGTAT at -121 (score 5.1); ACGCTATATGGTGTGT at -89 (score 4.2)
  nrdH (EAM_2594): Glutaredoxin-like protein NrdH, required for reduction of Ribonucleotide reductase class Ib
  nrdI (EAM_2595): Ribonucleotide reductase stimulatory protein NrdI
  nrdE (EAM_2596): Ribonucleotide reductase of class Ib (aerobic), alpha subunit (EC 1.17.4.1)
  nrdF (EAM_2597): Ribonucleotide reductase of class Ib (aerobic), beta subunit (EC 1.17.4.1)
Operon nrdD
  Sites: ATACCATATATAGATA at -67 (score 3); GGACTATATGTAGTTG at -36 (score 3.4)
  nrdD (EAM_3059): Ribonucleotide reductase of class III (anaerobic), large subunit (EC 1.17.4.2)
